Organism: Homo sapiens
Source: HGNC, mainclass

Members (9):
- TMED1, TMED10, TMED2, TMED3, TMED4, TMED5, TMED6, TMED7, TMED9

Category: Transmembrane p24 trafficking proteins